EC 4.8.1.1: L-piperazate synthase (BRENDA)
MetaCyc pathways: (3S)-diazinane-3-carboxylate biosynthesis

Hu, Y.; Qi, Y.; Stumpf, S.; DAlessandro, J.; Blodgett, J. Bioinformatic and functional evaluation of actinobacterial piperazate metabolism (2019), ACS Chem. Biol., 14, 696-703 .
Organisms: Kutzneria sp. 744, Streptomyces flaveolus
Natural substrates and products: N5-hydroxy-L-ornithine -> (3S)-1,2-diazinane-3-carboxylate + H2O [Streptomyces flaveolus, Kutzneria sp. 744]
Cofactors: heme b [Streptomyces flaveolus, Kutzneria sp. 744]
Names used: ktzT [Kutzneria sp. 744]; sfaC [Streptomyces flaveolus]